Caption: Synthetic pathway for preparation of benzopyrano‐pyrimidines catalyzed by MWCNTs/MNPs‐Biguanide‐Ag NPs
Paper: A Robust Nanocatalyst Incorporating Multi‐Walled Carbon Nanotubes Infused with Magnetic Nanoparticles and Biguanide–Silver Nanoparticles for Multicomponent Synthesis of Benzopyrano‐Pyrimidines. Anwer Ali Mueen, et al. ChemistryOpen. 2025 Dec;14(12). PMC12680572, S2
Pathway figure: Robust Nanocatalyst Incorporating Multi‐Walled Carbon Nanotubes Infused with Magnetic Nanoparticles and Biguanide–Silver Nanoparticles for Multicomponent Synthesis of Benzopyrano‐Pyrimidines
